(4Z,7Z,10Z,13Z,16Z,19Z)-Docosahexaenoic acid
KEGG compound C06429
Also called: 4,7,10,13,16,19-Docosahexaenoic acid; Docosahexaenoic acid; Docosahexaenoate; 4Z,7Z,10Z,13Z,16Z,19Z-Docosahexaenoic acid; (4Z,7Z,10Z,13Z,16Z,19Z)-Docosa-4,7,10,13,16,19-hexaenoic acid

[Properties]
Formula: C22H32O2
Exact mass: 328.2402
Mol weight: 328.49

[Reactions]
(4Z,7Z,10Z,13Z,16Z,19Z)-Docosahexaenoyl-CoA + H2O <=> CoA + (4Z,7Z,10Z,13Z,16Z,19Z)-Docosahexaenoic acid (R08180, EC 3.1.2.2)
(4Z,7Z,10Z,13Z,16Z,19Z)-Docosahexaenoic acid + [Reduced NADPH---hemoprotein reductase] + Oxygen <=> 22-Hydroxydocosahexaenoate + [Oxidized NADPH---hemoprotein reductase] + H2O (R10795, EC 1.14.14.79, 1.14.13.199)

[Pathways]
Biosynthesis of unsaturated fatty acids (map01040)

[Classification]
Compounds with biological roles > Lipids > Fatty acids > Unsaturated fatty acids
Lipids > FA  Fatty acyls > FA01 Fatty Acids and Conjugates > FA0103 Unsaturated fatty acids > Polyunsaturated fatty acids
Lipids > FA  Fatty acyls > FA04 Docosanoids > FA0400 Other Docosanoids

[Cross-references]
PubChem: 8664
LIPIDMAPS: LMFA01030185
PDB-CCD: HXA[PDBj]
NIKKAJI: J381.483A
